Curated chemical-gene interactions, Comparative Toxicogenomics Database
Organism: Homo sapiens

The compound results in decreased expression of protein:
- BCL2, CASP9 (PMID 39121898)

The compound results in increased expression of protein:
- BAX (PMID 39121898)

The compound results in decreased phosphorylation of protein:
- STAT3 (PMID 39121898)

Interactions in context:
- the compound results in decreased expression of and results in increased cleavage of CASP3 protein (PMID 39121898)
- the compound results in decreased phosphorylation of and results in increased stability of PTK2 protein (PMID 39121898)

Effects on cell and tissue processes:
- the compound results in increased apoptotic process, in Hep G2 Cells (PMID 39121898)
- the compound results in decreased cell migration, in Hep G2 Cells (PMID 39121898)
- the compound results in decreased cellular metabolic process, in Hep G2 Cells (PMID 39121898)
- the compound results in decreased cellular metabolic process, in A549 Cells (PMID 11814793, 39121898)
- the compound results in decreased cellular metabolic process, in KB Cells (PMID 11814793)
- the compound results in decreased cellular metabolic process, in Ovary, Cell Line, Tumor (PMID 11814793)
- the compound results in decreased cellular metabolic process, in Kidney, Cell Line, Tumor (PMID 11814793)
- the compound results in decreased cellular metabolic process, in Intestine, Large, Cell Line, Tumor (PMID 11814793)
- the compound results in decreased cellular metabolic process, in MCF-7 Cells (PMID 11814793)
- the compound results in decreased cellular metabolic process, in Bone and Bones, Cell Line, Tumor (PMID 11814793)
- the compound results in decreased cellular metabolic process, in Brain, Cell Line, Tumor (PMID 11814793)
- the compound results in decreased cellular metabolic process, in Melanocytes, Cell Line, Tumor (PMID 11814793)
- [the compound affects mitotic cell cycle process] which results in decreased G2/M transition of mitotic cell cycle, in Hep G2 Cells (PMID 39121898)
- the compound affects mitotic cell cycle process, in Hep G2 Cells (PMID 39121898)
- [the compound affects mitotic cell cycle process] which results in increased mitotic S phase, in Hep G2 Cells (PMID 39121898)
- the compound results in decreased wound healing, spreading of cells, in Hep G2 Cells (PMID 39121898)

Compound: bucidarasin A (MeSH C456402)
